OptFlux repository model iBif452: genome-scale metabolic model of an organism that the file does not name

The model has 699 reactions, 768 metabolites and 452 genes. Metabolites by compartment: cytosol 606, extraorganism 92, boundary 70.

Subsystems (reactions, genes):
- Nucleotide: 64, 58
- Fatty Acids: 62, 3
- Glycerophospholipid Metabolism: 56, 7
- CELL WALL: 37, 32
- Exchange: 22, 0
- tRNA: 21, 22
- Maltose and Maltopentaose and Maltotetraose and Maltotriose: 21, 15
- Glycolysis: 19, 23
- Tyrosine, Tryptophan, and Phenylalanine: 18, 16
- Arginine and Proline: 17, 14
- Glycine and Serine and Threonine: 16, 16
- Folate: 16, 12
- Amino Acids Transporter: 15, 27
- Valine, Leucine, and Isoleucine: 15, 11
- Transporter: 14, 5
- PPP: 13, 13
- Cysteine and Methionine: 12, 13
- Alanine and Aspartate and Glutamate: 11, 11
- TCA cycle I (prokaryotic): 10, 8
- NAD: 10, 19
- Biosynthesis of unsaturated fatty acids: 10, 1
- Membrane Lipid Metabolism: 10, 4
- Pyruvate: 9, 9
- Histidine: 8, 9
- COA: 8, 7
- Thiamine Metabolism: 8, 10
- FILL: 8, 0
- Polyketide sugar unit biosynthesis: 7, 8
- Vitamine B6 Metabolism: 7, 5
- Lysine: 6, 6
- Maltose and Maltopentaose and Maltotetraose and Maltotriose/Exchange: 6, 0
- aerobactin: 6, 1
- coprogen: 6, 1
- TIGRFAM: 6, 5
- Ubiquinone and other terpenoid-quinone biosynthesis: 5, 2
- Ferrichrome: 5, 1
- ferroxamine: 5, 1
- Arabinose: 4, 13
- D-Galactose: 4, 4
- Fe+: 4, 3
- Propionate: 3, 3
- Riboflavin Metabolism: 3, 2
- D-xylose: 3, 3
- Glyoxylate Metabolism: 3, 3
- Copper: 3, 1
- N-acetylmuramate: 2, 1
- NAD/Exchange: 2, 0
- Biosynthesis of siderophore group nonribosomal peptides: 2, 1
- Porphyrin and chlorophyll metabolism: 2, 3
- Raffinose/Stachyose /Exchange: 2, 0
- Raffinose/Stachyose: 2, 7
- Fructose and Mantose: 2, 2
- D-Galactose/Echange: 2, 0
- Lactose: 2, 4
- Glutathione: 2, 2
- Melibiose: 2, 6
- Fe+/Exchange: 2, 1
- magnesium: 2, 2
- nickel: 2, 9
- Reactions with no subsystem: 2, 3
- Cobalt: 2, 9
- Glucose Transporter/Exchange: 1, 0
- Biomass: 1, 0
- Biomass1: 1, 0
- Exchnge: 1, 0
- Orotate: 1, 1
- Inositol phosphate metabolism: 1, 1
- Thiamine Metabolism/Exchange: 1, 0
- 4-Amino-5-hydroxymethyl-2-methylpyrimidine/Exchange: 1, 0
- Biotin Metabolism: 1, 1
- Enterochelin: 1, 1
- Arabinose/Exchange: 1, 0
- cellobiose/Exchange: 1, 0
- cellobiose: 1, 1
- D-xylose/Exchange: 1, 0
- Trehalose: 1, 1
- Trehalose/Exchange: 1, 0
- Sucrose: 1, 1
- Sucrose/Exchange: 1, 0
- Fructose and Mantose/Exchange: 1, 0
- Psicoselysine: 1, 2
- Psicoselysine/Exchange: 1, 0
- Lactose/Exchange: 1, 0
- Glutathione/Exchange: 1, 0
- Melibiose/Exchange: 1, 0
- Transport, Inner Membrane: 1, 1
- Transport, Outer Membrane Porin: 1, 1
- Alternate Carbon Metabolism: 1, 1
- Glycerol: 1, 1
- Glycerol/Exchange: 1, 0
- Cyanate: 1, 1
- Cyanate/Exchange: 1, 0
- Fe(III)dicitrate: 1, 1
- Fe(III)hydoxamate: 1, 1
- Potassium: 1, 2
- Potassium/Exchange: 1, 0
- magnesium/Exchange: 1, 0
- manganese: 1, 1
- nickel/Exchange: 1, 0
- Na/Exchange: 1, 0
- calcium: 1, 1
- calcium/Exchange: 1, 0
- Phosphonate: 1, 1
- Unassigned: 1, 1
- Urea: 1, 1
- Urea/Exchange: 1, 0
- xanthine/Exchange: 1, 0
- potassium: 1, 2
- uracil: 1, 2
- uracil/Exchange: 1, 0
- Adenosine: 1, 1
- Adenosine/exchange: 1, 0

Biomass reaction Biomass: 45 ATP_C10H16N5O13P3 [cytosol] + 45 H2O_H2O [cytosol] + 0.011843 Ammonium_H3N [cytosol] + 0.1537 L-Methionine_C5H11NO2S [cytosol] + 0.4232 L-Valine_C5H11NO2 [cytosol] + 0.2905 L-Isoleucine_C6H13NO2 [cytosol] + 0.404 L-Leucine_C6H13NO2 [cytosol] + 0.3432 L-Lysine_C6H14N2O2 [cytosol] + 0.2958 L-Arginine_C6H14N4O2 [cytosol] + 0.2537 L-Threonine_C4H9NO3 [cytosol] + 0.2211 L-Proline_C5H9NO2 [cytosol] + 0.2158 L-Serine_C3H7NO3 [cytosol] + 0.2411 L-Asparagine_C4H8N2O3 [cytosol] + 0.001831 NAD+_C21H27N7O14P2 [cytosol] + 0.000447 NADP+_C21H28N7O17P3 [cytosol] + 0.5137 L-Alanine_C3H7NO2 [cytosol] + 0.2632 L-Glutamate_C5H9NO4 [cytosol] + 0.2411 L-Aspartate_C4H7NO4 [cytosol] + 0.2632 L-Glutamine_C5H10N2O3 [cytosol] + 0.000223 5,10-Methylenetetrahydrofolate_C20H23N7O6 [cytosol] + 0.6126 Glycine_C2H5NO2 [cytosol] + 0.05684 L-Tryptophan_C11H12N2O2 [cytosol] + 0.09474 L-Histidine_C6H9N3O2 [cytosol] + 0.1759 L-Phenylalanine_C9H11NO2 [cytosol] + 0.1379 L-Tyrosine_C9H11NO3 [cytosol] + 0.09158 L-Cysteine_C3H7NO2S [cytosol] + 0.000223 10-Formyltetrahydrofolate_C20H23N7O7 [cytosol] + 0.1441 UTP_C9H15N2O15P3 [cytosol] + 0.1335 CTP_C9H16N3O14P3 [cytosol] + 0.02702 dCTP_C9H16N3O13P3 [cytosol] + 0.2151 GTP_C10H16N5O14P3 [cytosol] + 0.02702 dGTP_C10H16N5O13P3 [cytosol] + 0.02617 dATP_C10H16N5O12P3 [cytosol] + 0.124 Crosslinked peptideglycan_C203H318N28O87P2 [cytosol] + 0.02617 dTTP_C10H17N2O14P3 [cytosol] + 0.1294 capsular polysaccharide linkage unit, LPL specific_C30H59O32P1 [cytosol] => Biomass [boundary] + 45 ADP_C10H15N5O10P2 [cytosol] + 45 H+ [cytosol] + 45 Phosphate_H3O4P [cytosol] + 0.7739 Diphosphate_H4O7P2 [cytosol]